Reaction: D-glyceraldehyde 3-phosphate (MNXM1372045) + NADP(+) (MNXM5) + hydroxylamine (MNXM730229) = 3-Phosphoglycerohydroxamic acid (MNXM166256) + NADPH (MNXM738702)
Not balanced or not checked.
Compounds:
- D-glyceraldehyde 3-phosphate (MNXM1372045; chebi:59776), C3H5O6P, charge -2, SMILES O=C[C@H](O)COP(=O)([O-])[O-]
- NADP(+) (MNXM5; chebi:58349), C21H25N7O17P3, charge -3, SMILES NC(=O)C1=CC=C[N+]([C@@H]2O[C@H](COP(=O)([O-])OP(=O)([O-])OC[C@H]3O[C@@H](N4C=NC5=C4N=CN=C5N)[C@H](OP(=O)([O-])[O-])[C@@H]3O)[C@@H](O)[C@H]2O)=C1
- hydroxylamine (MNXM730229; chebi:15429), H3NO, charge 0, SMILES [H]ON([H])[H]
- 3-Phosphoglycerohydroxamic acid (MNXM166256; sabiorkM:28654)
- NADPH (MNXM738702; chebi:57783), C21H26N7O17P3, charge -4, SMILES NC(=O)C1=CN([C@@H]2O[C@H](COP(=O)([O-])OP(=O)([O-])OC[C@H]3O[C@@H](N4C=NC5=C4N=CN=C5N)[C@H](OP(=O)([O-])[O-])[C@@H]3O)[C@@H](O)[C@H]2O)C=CC1

The same reaction in each source database:
- SABIO-RK: D-Glyceraldehyde 3-phosphate + NADP+ + Hydroxylamine = H+ + NADPH + 3-Phosphoglycerohydroxamic acid

Names: glyceraldehyde-3-phosphate dehydrogenase (NADP(+))
EC numbers: 1.2.1.9 (glyceraldehyde-3-phosphate dehydrogenase (NADP(+)))
Source identifiers: SABIO-RK 13288
MetaNetX MNXR131916
